MNXR130079: aldose reductase

Reaction: Unknown (MNXM1104963) + NADP(+) (MNXM5) = 2-keto-D-xylose (MNXM1105852) + NADPH (MNXM738702)
Not balanced or not checked.
Compounds:
- Unknown (MNXM1104963; sabiorkM:7)
- NADP(+) (MNXM5; chebi:58349), C21H25N7O17P3, charge -3, SMILES NC(=O)C1=CC=C[N+]([C@@H]2O[C@H](COP(=O)([O-])OP(=O)([O-])OC[C@H]3O[C@@H](N4C=NC5=C4N=CN=C5N)[C@H](OP(=O)([O-])[O-])[C@@H]3O)[C@@H](O)[C@H]2O)=C1
- 2-keto-D-xylose (MNXM1105852; chebi:46675), C5H8O5, charge 0, SMILES O=CC(=O)[C@@H](O)[C@H](O)CO
- NADPH (MNXM738702; chebi:57783), C21H26N7O17P3, charge -4, SMILES NC(=O)C1=CN([C@@H]2O[C@H](COP(=O)([O-])OP(=O)([O-])OC[C@H]3O[C@@H](N4C=NC5=C4N=CN=C5N)[C@H](OP(=O)([O-])[O-])[C@@H]3O)[C@@H](O)[C@H]2O)C=CC1
EC numbers: 1.1.1.21 (aldose reductase)

The same reaction in each source database:
- SABIO-RK 10827: H+ + NADPH + D-Xylosone = Unknown + NADP+
